Network: Lysine degradation 1
KEGG network element N01685, Homo sapiens
Type: Reference

[Definition]
Lys+NADPH -- AASS >> ALDH7A1 >> AADAT -> 2-OA

[Steps]
1) Lys+NADPH (L-Lysine+NADPH) is converted or moved to 2-OA (2-Oxoadipate) by AASS, then ALDH7A1, then AADAT.

[Metabolites]
- L-Lysine (C00047)
- NADPH (C00005)
- 2-Oxoadipate (C00322)

[Genes]
- AASS; aminoadipate-semialdehyde synthase (GeneID 10157)
- ALDH7A1; aldehyde dehydrogenase 7 family member A1 (GeneID 501)
- AADAT; aminoadipate aminotransferase (GeneID 51166)

[Network maps]
- Lysine degradation (nt06036)

[Pathways]
- Lysine degradation (hsa00310)

[References]
- Leandro J and Houten SM. The lysine degradation pathway: Subcellular compartmentalization and enzyme deficiencies. Mol Genet Metab 131:14-22 (2020) doi:10.1016/j.ymgme.2020.07.010
